Lesiczka2024 - Genome-scale Metabolic Model Midichloria mitochondrii (BioModels MODEL2404170001): One carbon pool by folate
Organism: Candidatus Midichloria mitochondrii
7 reactions and 4 genes.
The model assigns no subsystems; reactions are grouped by the KEGG pathway of their KEGG reaction, so a group may be only a fragment of its pathway.

1. Dihydrofolate reductase (DHFR), EC 1.5.1.3
   7,8-Dihydrofolate + H+ + Nicotinamide adenine dinucleotide phosphate - reduced <=> Nicotinamide adenine dinucleotide phosphate + 5,6,7,8-Tetrahydrofolate  (cytosol)

2. Glycine hydroxymethyltransferase, reversible (GHMT2r), EC 2.1.2.1
   L-Serine + 5,6,7,8-Tetrahydrofolate <=> Glycine + H2O + 5,10-Methylenetetrahydrofolate  (cytosol)
   Genes: Ir9_Mm_00364

3. Methylenetetrahydrofolate dehydrogenase (NADP) (MTHFD), EC 1.5.1.5
   5,10-Methylenetetrahydrofolate + Nicotinamide adenine dinucleotide phosphate <=> 5,10-Methenyltetrahydrofolate + Nicotinamide adenine dinucleotide phosphate - reduced  (cytosol)
   Genes: Ir9_Mm_00376

4. Methenyltetrahydrofolate cyclohydrolase (MTHFC), EC 1.5.1.15, 3.5.4.9
   H2O + 5,10-Methenyltetrahydrofolate <=> 10-Formyltetrahydrofolate + H+  (cytosol)
   Genes: Ir9_Mm_00376

5. Tetrahydrofolate aminomethyltransferase (THFAT), EC 2.1.2.10
   H2O + 5,10-Methenyltetrahydrofolate => 5-Formyltetrahydrofolate + H+  (cytosol)
   Genes: Ir9_Mm_00364

6. 5 formethyltetrahydrofolate cyclo ligase (FTHFCL), EC 6.3.3.2
   5-Formyltetrahydrofolate + ATP => ADP + 5,10-Methenyltetrahydrofolate + Phosphate  (cytosol)
   Genes: Ir9_Mm_00921

7. Thymidylate synthase (FAD dependent) (TMDS3), EC 2.1.1.148
   DUMP + H+ + 5,10-Methylenetetrahydrofolate + Nicotinamide adenine dinucleotide phosphate - reduced => DTMP + Nicotinamide adenine dinucleotide phosphate + 5,6,7,8-Tetrahydrofolate  (cytosol)
   Genes: Ir9_Mm_00531

Genes: Ir9_Mm_00921, Ir9_Mm_00364, Ir9_Mm_00376, Ir9_Mm_00531